Organism: Homo sapiens
Source: CORUM
Cell line: COS7 cells
Purification: coimmunoprecipitation
Reference: PMID 25477517

Subunits (3):
- RD3 (RD3 regulator of GUCY2D): Protein RD3
- GUCA1A (guanylate cyclase activator 1A): Guanylyl cyclase-activating protein 1
- GUCY2D (guanylate cyclase 2D, retinal): Retinal guanylyl cyclase 1

Complex: GUCA1A-GUCY2D-RD3 complex
Synonyms: GC1-GCAP1-RD3 complex
Functions: visual perception; protein localization to photoreceptor outer segment
Disease: The complex Is not properly formed and targeted to the photoreceptor outer segment in GUCY2D (GC1) mutants that cause Leber congenital amaurosis 1 (LCA1).
